Biosynthesis of siderophore group nonribosomal peptides in Corynebacterium striatum
Subsystem of iCstr1115FB23 (BioModels MODEL2304270002), a genome-scale metabolic model of Corynebacterium striatum. It holds 1 reaction and 1 gene.

1. Isochorismate synthase, EC 5.4.4.2
   Chorismate <=> Isochorismate  (default)
   Genes: I6I72_RS01040